SynGO synapse annotation of Senp6
GO-CAM causal activity model. Organism: Mus musculus.
Rationale: "Next, we performed a similar analysis for SENP6. For its localization, we co-stained cultured hippocampal neurons with antibodies against SENP6, MAP2, and synaptophysin. ... We next analyzed the co-localization between SENP6 and synaptophysin with profile analysis using two different antibodies (Figure 2D and Supplemental Figure S2A). We quantified the co-localization by Mander's coefficients and Pearson's correlation coefficients, and we obtained, for both, values between 0 and 0.6, to suggest a partial overlap of signals (Figure 2E,F). We next performed a similar analysis to determine the co-localization of SENP6 with drebrin. We started with confocal microscopy (Figure 2G); next, we performed 3D-SIM analysis (Figure 2H,I and Supplemental Figure S2B) to determine the profile analysis of co-localization (Figure 2J) and Mandel's and Pearson's coefficients (Figure 2K,L). We obtained values similar to SENP6 and synaptophysin co-localization. Overall, these data indicate the co-localization of SENP6 with both presynaptic and post-synaptic markers.". Experimental description: M&M: "Primary hippocampal neurons were prepared as previously described by Colnaghi et al., 2019 [36]. Briefly, the dissected hippocampi were obtained from two-day-old CD1 mice." antibodies: SENP1 (C-12, Santa Cruz, sc-271360) SENP6 (79-M, Santa Cruz, sc-100585) SENP7 (E-8, Santa Cruz, sc-373821) microtubule-associated protein 2 (Map2) (Abcam, AB5392) synaptophysin (Synaptic System, GmbH101002) drebrin (Vinci-Biochem, BSR-M05530)

Annotated activities:
1. activity of Senp6 [PMID 33113832]
   occurs in: presynaptic cytosol (part of hippocampal formation) [PMID 33113832]

Gene products: Senp6